TUF1 (SGD:S000005713)
GO-CAM causal activity model. Organism: Saccharomyces cerevisiae S288C.

Annotated activities:
- TUF1 has GTPase activity [direct assay: PMID 3301847]
- TUF1 acts in mitochondrial translation [genetic interaction: PMID 15695360]
- TUF1 acts in mitochondrial translational elongation [mutant phenotype: PMID 3905388]
- TUF1 has translation elongation factor activity [direct assay: PMID 3301847]
Other statements:
- TUF1 (located in mitochondrion) [high throughput direct assay: PMID 16823961]